The hydrogen/formate production pathway in P
The genome of Pelobacter carbinolicus reveals surprising metabolic capabilities and physiological features. Muktak Aklujkar, et al. BMC Genomics. 2012;13:690-690. PMC3543383, F5

The hydrogen/formate production pathway in P. carbinolicus. ATP derived from substrate-level phosphorylation is used to generate transmembrane gradients of protons and sodium ions. This energy is used to exchange NADH for doubly reduced ferredoxin (Fd2e) so that NADH and Fd2e can be exchanged for NADPH, which donates electrons to hydrogenases and formate dehydrogenase. The lower part of the figure depicts how the aspartate ammonia-lyase encoded among hydrogenase assembly genes might function in an ATP-producing pathway with electrons released as hydrogen or formate. An uncharacterized 2-oxoacid:ferredoxin oxidoreductase complex is hypothesized to be a novel enzyme, oxaloacetate:ferredoxin oxidoreductase, analogous to enzymes that convert 2-oxoglutarate to succinyl-CoA and pyruvate to acetyl-CoA.
